# Rv0078 regulon

Organism: Mycobacterium tuberculosis H37Rv
Source: Abasy Atlas

Activated targets (1):
- Rv0078, transcriptional regulator: weak evidence

Repressed targets (1):
- Rv0077c, oxidoreductase: weak evidence

Regulator gene: transcriptional regulator
